EC 1.1.1.1: alcohol dehydrogenase (BRENDA) (part 37 of 39)

Purification (continued):
- partial; Chlamydomonas moewusii, Euglena longa [Grondal 1983, Morosoli 1974]
- partial by isopycnic sucrose gradient centrifugation; Entamoeba histolytica [Avila 2002]
- purified in one step by immobilized metal-affinity chromatography; Haloferax volcanii [Timpson 2012]
- recombinant ADH2 alloenzymes from Escherichia coli by DEAE and AMP or blue Sepharose chromatography, and ultrafiltration; Homo sapiens [Stroemberg 2002]
- recombinant enzyme; Natronomonas pharaonis, Pyrococcus furiosus [Cao 2008, Zhu 2006]
- recombinant enzyme 1.5fold from Escherichia coli strain BL21 (DE3); Carboxydothermus hydrogenoformans [Zhou 2013]
- recombinant enzyme from Escherichia coli by DEAE ion exchange, 5'-AMP-resin affinity, and Mono Q ion exchange chromatography; Homo sapiens [Chou 2002]
- recombinant enzyme, purification by nickel ion affinity chromatography; Geobacillus thermodenitrificans [Liu 2009]
- recombinant His-tagged enzyme by nickel affinity chromatography and gel filtration; Rhodococcus ruber [Giersberg 2012]
- recombinant His-tagged wild-type and mutant enzymes from Escherichia coli by affinity chromatography and dialysis; Arabidopsis thaliana [Dumont 2018]
- recombinant His6-tagged enzyme from Echerichia coli strain BL21 (DE3) by nickel affinity chromatography; Ogataea angusta [Suwannarangsee 2012]
- recombinant isozymes from Escherichia coli strain BL21; Mus musculus, Homo sapiens [Martras 2004b]
- recombinant N-terminally His6-tagged AdhE from Escherichia coli strain BL21 by nickel affinity chromatography and gel filtration; Escherichia coli [Pony 2020]
- reombinant fusion enzyme by glutathione affinity chromatography, cleavage of GST fusion tag by thrombin, further purification of the active enzyme; Geobacillus stearothermophilus [Shim 2003]
- Sephacryl S-100 gel filtration; Thermoplasma acidophilum [Marino-Marmolejo 2009]
- soluble recombinant His6-tagged BmADH protein from Escherichia coli strain BL21 (DE3) by nickel affinity chromatography; Bombyx mori [Wang 2011]
- SS-isoenzyme; Equus caballus [Pietruszko 1982]
- Talon Co2+-affinity column chromatography; Euglena gracilis [Palma-Gutierrez 2008]
- the purified commercial preparation is further purified by gel filtration and ultrafiltration; Saccharomyces pastorianus [Guntupalli 2021]
- Toyopearl Butyl 650 S column chromatography, Q Sepharose fast flow column chromatography, Superose 12 prep-grade gel filtration, and TosoHaas G 2000 SWXL gel filtration; Saccharolobus solfataricus [Ammendola 1995]
- ultracentrifugation and Sepabeads EB-QA405 chromatography; Thermus sp. [Hoellrigl 2008]
- using reactive Green 19 covalently immobilized ontomagnetic poly(2-hydroxyethyl methacrylate) nanostructures. Maximum alcohol dehydrogenase adsorption capacity is 176.09 mg/g polymer. Alcohol dehydrogenase molecules are desorbed by using 1.0 M NaCl with 98.4% recovery, purification is 45.63fold in a single step; Saccharomyces cerevisiae [Kaya 2013]
- wild-type enzyme Adh1-1S and mutant enzyme Adh1-1S1108; Zea mays [Osterman 1993]

Renaturation:
- Zn2+ withdrawal by inactivation with Chelex 100, reactivation of the apoenzyme by addition of CuSO4, 1 h at 25°C, pH 7.6; Saccharomyces cerevisiae [Vanni 2002]

Application:
- biofuel production (alcohol dehydrogenase from cyanobacterium Synechocystis sp. PCC 6803 is a key enzyme for biofuel production. It is a necessary enzyme in the synthesis of ethanol and butanol with critical importance in the production of biofuels. Alcohol dehydrogenase from cyanobacterium Synechocystis sp. PCC 6803 has higher efficiency for the production of alcohols such as 1-butanol and isobutanol); Synechocystis sp. PCC 6803 [Haghighi 2020]
- biofuel production (ethanol production by the hyperthermophilic archaeon Pyrococcus furiosus by expression of bacterial bifunctional alcohol dehydrogenase (Tx-AdhE). Ethanol and acetate are the only major carbon end-products from glucose under these conditions. The amount of ethanol produced per estimated glucose consumed is increased from the background level 0.7 respectively. Although ethanol production from acetyl-CoA is demonstrated in Pyrococcus furiosus, the highest ethanol yield (from strain Te-AdhEA) is still lower than that of the AAA pathway in Pyrococcus furiosus, which functions via the native enzymes acetyl-CoA synthetase (ACS) and aldehyde oxidoreductase (AOR) along with heterologously expressed alcohol dehydrogenase (AdhA)); Thermoanaerobacter sp. X514 [Keller 2017]
- biofuel production (expression in Pyrococcus furiosus from which the native aldehyde oxidoreductase (AOR) gene is deleted supports ethanol production. The highest amount of ethanol (estimated 61% theoretical yield) is produced when adhE and adhA from Thermoanaerobacter are co-expressed. A strain containing the Thermoanaerobacter ethanolicus AdhE in a synthetic operon with AdhA is constructed. The AdhA gene is amplified from Thermoanaerobacter sp. X514. The amino acid sequence of AdhA from Thermoanaerobacter sp. X514 is identical to that of AdhA from Thermoanaerobacter ethanolicus. Of the bacterial strains expressing the various heterologous AdhE genes, only those containing AdhE and AdhA from Thermoanaerobacter sp. produced ethanol above background. The Thermoanaerobacter ethanolicus AdhEA strain containing both AdhE and AdhA produces the most ethanol (4.2 mM), followed by Thermoanaerobacter ethanolicus AdhE strain (2.6 mM), Thermoanaerobacter ethanolicus AdhA strain (1.8 mM) and Thermoanaerobacter sp. X514 AdhE strain (1.5 mM). Ethanol and acetate are the only major carbon end-products from glucose under these conditions. For these four strains, the amount of ethanol produced per estimated glucose consumed is increased from the background level to 1.2, 1.0, 0.8 and 0.7 respectively); Thermoanaerobacter ethanolicus [Keller 2017]
- biofuel production (proteome analysis as well as enzyme assays performed in cell-free extracts demonstrates that glycerol is degraded via glyceraldehyde-3-phosphate, which is further metabolized through the lower part of glycolysis leading to formation of mainly ethanol and hydrogen. Fermentation of glycerol to ethanol and hydrogen by this bacterium represents a remarkable option to add value to the biodiesel industries by utilization of surplus glycerol); Anaerobium acetethylicum [Patil 2017]
- biotechnology (possible usage of the enzyme in bioindustrial processes and as biosensor); Geobacillus stearothermophilus [Shim 2003]
- degradation (direct conversion of switchgrass to ethanol without conventional pretreatment of the biomass is accomplished by deletion of lactate dehydrogenase and heterologous expression of a Clostridium thermocellum bifunctional acetaldehyde/alcohol dehydrogenase in Caldicellulosiruptor bescii. Whereas wild-type Caldicellulosiruptor bescii lacks the ability to make ethanol, 70% of the fermentation products in the engineered strain are ethanol (12.8 mM ethanol directly from 2% wt/vol switchgrass) with decreased production of acetate by 38% compared with wild-type); Acetivibrio thermocellus [Chung 2014]
- degradation (expression of AdhB gene in an ldh deletion mutant of Caldicellulosiruptor bescii leads to ethanol production at 75°C, near the ethanol boiling point. The AdhB expressing strain produces ethanol (1.4 mM on Avicel, 0.4 mM on switchgrass) as well as acetate (13.0 mM on Avicel, 15.7 mM on switchgrass). The addition of 40 mM MOPS to the growth medium increases the maximal growth yield of C. bescii by approximately twofold); Thermoanaerobacter pseudethanolicus [Chung 2015]
- degradation (expression of AdhB gene in an ldh deletion mutant of Caldicellulosiruptor bescii leads to ethanol production at 75°C, near the ethanol boiling point. The AdhE expressing strain produce ethanol (2.3 mM on Avicel, 1.6 mM on switchgrass) and acetate (12.3 mM on Avicel, 15.1 mM on switchgrass). The addition of 40 mM MOPS to the growth medium increases the maximal growth yield of C. bescii by approximately twofold); Thermoanaerobacter pseudethanolicus [Chung 2015]
- energy production (preparation of a bioanode for use in ethanol oxidation. The bioanode is obtained via immobilization of dehydrogenase enzymes (alcohol dehydrogenase or aldehyde dehydrogenase) with polyamidoamine dendrimers onto carbon paper platforms, using the layer-by-layer technique. The prepared bioanode proves to be capable of producing good power density values); Saccharomyces cerevisiae [Aquino Neto 2011]
- medicine (isozyme ADH2 is a target for anti-amoebic agents); Entamoeba histolytica [Espinosa 2004]
- medicine (organ simulations indicate that higher therapeutic acetaminophen (0.5 mM) inhibits 16% of allotype ADH1B*1/*1 hepatic ADH activity at 2-20 mM ethanol and that therapeutic salicylate (1.5 mM) inhibits 30-31% of the allotype ADH1B*2/*2 activity, suggesting potential significant inhibitions of ethanol first-pass metabolism in these allelotypes); Homo sapiens [Chi 2016]
- pharmacology (the alcohol dehydrogenase effectively catalyzes the reductions of various substituted alpha-chloroacetophenones to form the (R)-enantiomer of the corresponding chlorohydrins with excellent ennatiomeric purity. The co-factor NADH can be recycled by the D-glucose dehydrogenase and D-glucose regeneration system or via the simple hydrogen transfer mode using iso-propanol as the hydrogen donor. The applicability of the alcohol-dehydrogenase-catalyzed hydrogen transfer reduction in the synthesis of optically active chlorohydrins is demonstrated by carrying out several reductions on the preparative scale. Thus enzyme is a valuable biocatalyst for the preparation of chiral chlorohydrins of pharmaceutical interest); Pyrococcus furiosus [Zhu 2009]
- synthesis (LSADH catalyzed the enantioselective reduction of some ketones with high enantiomeric excesses: phenyl trifluoromethyl ketone to (S)-1-phenyltrifluoroethanol (>99% e.e.), acetophenone to (R)-1-phenylethanol (99% e.e.), and 2-heptanone to (R)-2-heptanol (>99% e.e.) in the presence of 2-propanol without an additional NADH regeneration system. Therefore, it would be a useful biocatalyst); Leifsonia sp. [Inoue 2005]
- synthesis (alcohol dehydrogenases represent an important group of biocatalysts due to their ability to stereospecifically reduce prochiral carbonyl compounds); Rhodococcus ruber [Giersberg 2012]
- synthesis (alpha-ketoisovalerate decarboxylase Kivd from Lactococcus lactis combined with alcohol dehydrogenase Adh3 from Zymomonas mobilis are the optimum candidates for 3-methyl-1-butanol production in Corynebacterium glutamicum. The recombinant strain produces 0.182 g/l of 3-methyl-1-butanol and 0.144 g/l of isobutanol after 12 h of incubation. Further inactivation of the E1 subunit of pyruvate dehydrogenase complex gene (aceE) and lactic dehydrogenase gene (ldh) improves the 3-methyl-1-butanol titer to 0.497 g/l after 12 h of incubation); Zymomonas mobilis [Xiao 2016]
- synthesis (construction of a synthetic pathway for bioalcohol production at 70°C by insertion of the gene for alcohol dehydrogenase AdhA into the archaeon Pyrococcus furiosus. The engineered strain converts glucose to ethanol via acetate and acetaldehyde, catalyzed by the host-encoded aldehyde ferredoxin oxidoreductase AOR and heterologously expressed AdhA, in an energy-conserving, redox-balanced pathway. The AOR/AdhA pathway also converts exogenously added aliphatic and aromatic carboxylic acids to the corresponding alcohol using glucose, pyruvate, and/or hydrogen as the source of reductant. By heterologous coexpression of a membrane-bound carbon monoxide dehydrogenase, CO is used as a reductant for converting carboxylic acids to alcohols); Thermoanaerobacter sp. [Basen 2014]
- synthesis (construction of an enzyme-immobilized bioanode that can operate at high temperatures. The catalytic current for ethanol oxidation at Ru complex-modified electrodes increases at 80°C up to 12fold compared with room temperature); Sulfurisphaera tokodaii [Kontani 2014]
- synthesis (deletion of the hypoxanthine phosphoribosyltransferase gene in ethanol tolerant strain adhE*(EA), carrrying mutation P704L/H734R in the alcohol dehydrogenase gene, and deletion of lactate dehydrogenase (ldh) to redirect carbon flux towards ethanol reults in a strain producing 30% more ethanol than wild type on minimal medium. The engineered strain retains tolerance to 5% v/v ethanol, resulting in an ethanol tolerant platform strain); Acetivibrio thermocellus [Biswas 2014]
- synthesis (development of biotransformation process for asymmetric reduction with anti-Prelog NADH-dependent alcohol dehydrogenase. The enzyme from Acetobacter aceti catalyzes the formation of (S)-ethyl-4-chloro-3-hydroxybutanoate ((S)-CHBE), a key chiral intermediate in the synthesis of HMG-CoA reductase inhibitors (cholesterol lowering drugs like lipitor), slagenins B, slagenins C, and 1,4-dihydropyridine type beta-blockers); Acetobacter aceti [Shah 2018]
- synthesis (development of biotransformation process for asymmetric reduction with anti-Prelog NADH-dependent alcohol dehydrogenase. The enzyme from Aminobacter aminovorans slightly catalyzes the formation of (S)-ethyl-4-chloro-3-hydroxybutanoate ((S)-CHBE), a key chiral intermediate in the synthesis of HMG-CoA reductase inhibitors (cholesterol lowering drugs like lipitor), slagenins B, slagenins C, and 1,4-dihydropyridine type beta-blockers); Aminobacter aminovorans [Shah 2018]
- synthesis (development of biotransformation process for asymmetric reduction with anti-Prelog NADH-dependent alcohol dehydrogenase. The enzyme from Gluconobacter diazotrophicus slightly catalyzes the formation of (S)-ethyl-4-chloro-3-hydroxybutanoate ((S)-CHBE), a key chiral intermediate in the synthesis of HMG-CoA reductase inhibitors (cholesterol lowering drugs like lipitor), slagenins B, slagenins C, and 1,4-dihydropyridine type beta-blockers); Gluconacetobacter diazotrophicus [Shah 2018]
- synthesis (development of biotransformation process for asymmetric reduction with anti-Prelog NADH-dependent alcohol dehydrogenase. The enzyme from Komagataeibacter medellinensis catalyzes the formation of (S)-ethyl-4-chloro-3-hydroxybutanoate ((S)-CHBE), a key chiral intermediate in the synthesis of HMG-CoA reductase inhibitors (cholesterol lowering drugs like lipitor), slagenins B, slagenins C, and 1,4-dihydropyridine type beta-blockers); Komagataeibacter medellinensis [Shah 2018]
- synthesis (development of biotransformation process for asymmetric reduction with anti-Prelog NADH-dependent alcohol dehydrogenase. The enzyme from Komagataeibacter xylinus catalyzes the formation of (S)-ethyl-4-chloro-3-hydroxybutanoate ((S)-CHBE), a key chiral intermediate in the synthesis of HMG-CoA reductase inhibitors (cholesterol lowering drugs like lipitor), slagenins B, slagenins C, and 1,4-dihydropyridine type beta-blockers); Komagataeibacter xylinus [Shah 2018]
- synthesis (development of biotransformation process for asymmetric reduction with anti-Prelog NADH-dependent alcohol dehydrogenases. The enzyme from Acetobacter senegalensis catalyzes the formation of (S)-ethyl-4-chloro-3-hydroxybutanoate ((S)-CHBE), a key chiral intermediate in the synthesis of HMG-CoA reductase inhibitors (cholesterol lowering drugs like lipitor), slagenins B, slagenins C, and 1,4-dihydropyridine type beta-blockers); Acetobacter senegalensis [Shah 2018]
- synthesis (engineering of Klebsiella pneumoniae to produce 2-butanol from crude glycerol as a sole carbon source by expressing acetolactate synthase (IlvH), keto-acid reducto-isomerase (IlvC) and dihydroxyacid dehydratase (IlvD) from Klebsiella pneumoniae, and alpha-oxoisovalerate decarboxylase (Kivd) and alcohol dehydrogenase (AdhA) from Lactococcus lactis. The engineered strain produce 2-butanol (160 mg/l) from crude glycerol. Elimination of the 2,3-butanediol pathway by inactivating alpha-acetolactate decarboxylase (Adc) further improves the yield of 2-butanol from 160 to 320 mg/l); Lactococcus lactis subsp. lactis [Oh 2014]
- synthesis (engineering of a strain of Corynebacterium glutamicum, based on inactivation of the pyruvate dehydrogenase complex, pyruvate:quinone oxidoreductase, transaminase B, and additional overexpression of the IlvBNCD genes, encoding acetohydroxyacid synthase, acetohydroxyacid isomeroreductase, and dihydroxyacid dehydratase, for the production of isobutanol from glucose under oxygen deprivation conditions by inactivation of L-lactate and malate dehydrogenases, implementation of ketoacid decarboxylase from Lactococcus lactis, alcohol dehydrogenase 2 (ADH2) from Saccharomyces cerevisiae, and expression of the pntAB transhydrogenase genes from Escherichia coli. The resulting strain produces isobutanol with a substrate-specific yield (YP/S) of 0.60 mol per mol of glucose. Chromosomally encoded alcohol dehydrogenase AdhA rather than the plasmid-encoded ADH2 from Saccharomyces cerevisiae is involved in isobutanol formation, and overexpression of the corresponding AdhA gene increases the YP/S to 0.77 mol of isobutanol per mol of glucose. Inactivation of the malic enzyme significantly reduces the YP/S, indicating that the metabolic cycle consisting of pyruvate and/or phosphoenolpyruvate carboxylase, malate dehydrogenase, and malic enzyme is responsible for the conversion of NADH + H+ to NADPH + H+. In fed-batch fermentations with an aerobic growth phase and an oxygen-depleted production phase, the most promising strain produces about 175 mM isobutanol, with a volumetric productivity of 4.4 mM per h, and shows an overall YP/S of about 0.48 mol per mol of glucose in the production phase); Corynebacterium glutamicum [Blombach 2011]
- synthesis (enhancement of ethanol production capacity of Clostridium thermocellum by transferring pyruvate decarboxylase and alcohol dehydrogenase genes of the homoethanol pathway from Zymomonas mobilis. Both transferring pyruvate decarboxylase and alcohol dehydrogenase are functional in Clostridium thermocellum, but the presence of and alcohol dehydrogenase severely limits the growth of the recombinant strains, irrespective of the presence or absence of the pyruvate decarboxylase gene. The recombinant strain shows two-fold increase in pyruvate carboxylase activity and ethanol production when compared with the wild type strain); Zymomonas mobilis subsp. mobilis [Kannuchamy 2016]
- synthesis (enzyme can be used in preparative scale enantioselective oxidation of sec-alcohol in asymmetric reduction of ketones, using acetone and 2-propanol, respectively, as cosubstrates for cofactor-regeneration via a coupled-substrate approach); Rhodococcus ruber [Kosjek 2004]
- synthesis (enzyme catalyses the reduction of alpha-methyl and alpha-ethyl benzoylformate, and methyl o-chlorobenzoylformate with 100% conversion to methyl (S)-mandelate [17% enantiomeric excess (ee)], ethyl (R)-mandelate (50% ee), and methyl (R)-o-chloromandelate (72% ee), respectively, with an efficient in situ NADH-recycling system which involves glucose and a thermophilic glucose dehydrogenase); Sulfolobus acidocaldarius [Pennacchio 2010a]
- synthesis (enzyme catalyzes the following reactions with Prelog specificity: the reduction of acetophenone, 2,2,2-trifluoroacetophenone, alpha-tetralone, and alpha-methyl and alpha-ethyl benzoylformates to (S)-1-phenylethanol (>99% enantiomeric excess), (R)-alpha-(trifluoromethyl)benzyl alcohol (93% enantiomeric excess), (S)-alpha-tetralol (>99% enantiomeric excess), methyl (R)-mandelate (92% enantiomeric excess), and ethyl (R)-mandelate (95% enantiomeric excess), respectively, by way of an efficient in situ NADH-recycling system involving 2-propanol and a second thermophilic ADH); Thermus thermophilus [Pennacchio 2008]
- synthesis (expression of enzyme in auxotrophic Arxula adeninivorans, Hansenula polymorpha, and Saccharomyces cerevisiae strains using yeast ribosomal DNA integrative expression cassettes. Recombinant ADH accumulates intracellularly in all strains tested. The best yields of active enzyme are obtained from A. adeninivorans, with Saccharomyces cerevisiae producing intermediate amounts. Although Hansenula polymorpha is the least efficient producer overall, the product obtained is most similar to the enzyme synthesized by Rhodococcus ruber 219 with respect to its thermostability); Rhodococcus ruber [Giersberg 2012]
- synthesis (expression of pyruvate decarboxylase and alcohol dehydrogenase in Clostridium thermocellum DSM 1313. Though both enzymes are functional in Clostridium thermocellum, the presence of alcohol dehydrogenase severely limits the growth of the recombinant strains, irrespective of the presence or absence of the pyruvate decarboxylase gene); Zymomonas mobilis subsp. mobilis [Kannuchamy 2016]
- synthesis (horse liver alcohol dehydrogenase (HLADH) together with the NADH oxidase from Streptococcus mutans (SmNOX) are applied for the oxidative lactamization of various amino alcohols, direct synthesis of lactams (5-, 6-, and 7-membered) starting from amino-alcohols in a bienzymatic cascade. A direct approach for biocatalytic oxidative lactamization reaction. In situ regeneration of NAD+ with SmNOX in the HLADH-catalyzed oxidative lactamization of 4-amino-1-butanol to gamma-butyrolactam. The bienzymatic reaction cascade exhibits an optimum between pH 8 and pH 10, which can be attributed to the rather narrow pH range of SmNOX compared to that of HLADH. The fast reoxidation of NADH eliminated inhibitory effects of NADH on the HLADH-catalyzed oxidation); Equus caballus [Huang 2018]
- synthesis (immobilization of enzyme on metal-derivatized epoxy Sepabeads. The highest immobilization efficiency (100%) and retention activity (60%) are achieved after 48 h of incubation of the enzyme with Niepoxy Sepabeads support in 100 mM Tris-HCl buffer, pH 8, containing 3 M KCl at 5°C. A significant increase in the stability of the immobilized enzyme is achieved by blocking the unreacted epoxy groups with ethylamine. The immobilization process increases the enzyme stability, thermal activity, and organic solvents. One step purification-immobilization can be carried out on metal chelate-epoxy Sepabeads); Haloferax volcanii [Alsafadi 2014]
- synthesis (in order to increase production of isobutanol, 2-oxoacid decarboxylase (KDC) and alcohol dehydrogenase (ADH) are expressed in Saccharomyces cerevisiae to enhance the endogenous activity of the Ehrlich pathway. Overexpression Ilv2, which catalyzes the first step in the valine synthetic pathway, and deletion of the PDC1 gene encoding a major pyruvate decarboxylase alters the abundant ethanol flux via pyruvate. Along with modification of culture conditions, the isobutanol titer is elevated 13fold, from 11 mg/l to 143 mg/l, and the yield is 6.6 mg/g glucose); Saccharomyces cerevisiae [Kondo 2012]
- synthesis (overexpression of the adhB gene results in a significant increase in the ethanol level); Streptococcus thermophilus [Akyol 2015]
- synthesis (production of (3R,5S)-6-benzyloxy-3,5-dihydroxy-hexanoic acid ethyl ester, which is a key chiral intermediate for anticholesterol drugs that act by inhibition of hydroxy methyl glutaryl coenzyme A reductase); Acinetobacter calcoaceticus [Sit 1990]
- synthesis (production of (4S,6S)-5,6-dihydro-4-hydroxy-6-methyl-4H-thieno[2,3b]thiopyran-7,7dioxide, which is an intermediate in the synthesis of the carbonic anhydrase inhibitor trusopt. Trusopt is a novel, topically active treatment for glaucoma); Neurospora crassa [Blacklock 1993]
- synthesis (production of (S)-1-Phenyl-2-propanol, which is used as an intermediate for the synthesis of amphetamines and as a precursor for anti-hypertensive agents and spasmolytics or anti-epileptics); Rhodococcus erythropolis [Kragl 1996]
- synthesis (production of (S)-4-(3,4-methylenedioxyphenyl)-2-propanol, which is converted to LY300164, an orally active benzodiazepine); Zygosaccharomyces rouxii [Vicenzi 1997]
- synthesis (protocol for the synthesis of [4R-(2)H]NADH with high yield by enzymatic oxidation of 2-propanol-d(8)); Geobacillus stearothermophilus [Pennacchio 2010b]

References:
[Pietruszko 1982] Pietruszko, R. Alcohol dehydrogenase from horse liver, steroid-active SS isoenzyme (1982), Methods Enzymol., 89, 429-435.
[Grondal 1983] Grondal, E.J.M.; Betz, A.; Kreuzberg, K. Partial purification and properties of alcohol dehydrogenase from unicellular green alga Chlamydomonas moewusii (1983), Phytochemistry, 22, 1695-1699.
[Morosoli 1974] Morosoli, R.; Begin-Heick, N. The partial purification and characterization of cytosol alcohol dehydrogenase from Astasia (1974), Biochem. J., 141, 469-475.
[Osterman 1993] Osterman, J.C.; Chiang, Y.; Markwell, J. Characterization of mutation-induced changes in the maize (Zea mays L.) ADH1-1S1108 alcohol dehydrogenase (1993), Biochem. Genet., 31, 497-506.
[Kosjek 2004] Kosjek, B.; Stampfer, W.; Pogorevc, M.; Goessler, W.; Faber, K.; Kroutil, W. Purification and characterization of a chemotolerant alcohol dehydrogenase applicable to coupled redox reactions (2004), Biotechnol. Bioeng., 86, 55-62.
[Stroemberg 2002] Stroemberg, P.; Svensson, S.; Hedberg, J.J.; Nordling, E.; Hoog, J.O. Identification and characterisation of two allelic forms of human alcohol dehydrogenase 2 (2002), Cell. Mol. Life Sci., 59, 552-559.
[Martras 2004b] Martras, S.; Alvarez, R.; Martinez, S.E.; Torres, D.; Gallego, O.; Duester, G.; Farres, J.; de Lera, A.R.; Pares, X. The specificity of alcohol dehydrogenase with cis-retinoids. Activity with 11-cis-retinol and localization in retina (2004), Eur. J. Biochem., 271, 1660-1670.
[Vanni 2002] Vanni, A.; Anfossi, L.; Pessione, E.; Giovannoli, C. Catalytic and spectroscopic characterisation of a copper-substituted alcohol dehydrogenase from yeast (2002), Int. J. Biol. Macromol., 30, 41-45.
[Espinosa 2004] Espinosa, A.; Clark, D.; Stanley, S.L., Jr. Entamoeba histolytica alcohol dehydrogenase 2 (EhADH2) as a target for anti-amoebic agents (2004), J. Antimicrob. Chemother., 54, 56-59.
[Chou 2002] Chou, C.F.; Lai, C.L.; Chang, Y.C.; Duester, G.; Yin, S.J. Kinetic mechanism of human class IV alcohol dehydrogenase functioning as retinol dehydrogenase (2002), J. Biol. Chem., 277, 25209-25216.
[Shim 2003] Shim, E.J.; Jeon, S.H.; Kong, K.H. Overexpression, purification, and biochemical characterization of the thermostable NAD-dependent alcohol dehydrogenase from Bacillus stearothermophilus (2003), J. Microbiol. Biotechnol., 13, 738-744.
[Avila 2002] Avila, E.E.; Martinez-Alcaraz, E.R.; Barbosa-Sabanero, G.; Rivera-Baron, E.I.; Arias-Negrete, S.; Zazueta-Sandoval, R. Subcellular localization of the NAD+-dependent alcohol dehydrogenase in Entamoeba histolytica trophozoites (2002), J. Parasitol., 88, 217-222.
[Kragl 1996] Kragl, U.; Kruse, W.; Hummel, W.; Wandrey, C. Enzyme engineering aspects of biocatalysis: Cofactor regeneration as example (1996), Biotechnol. Bioeng., 52, 309-319.
[Vicenzi 1997] Vicenzi, J.T.; Zmijewski, M.J.; Reinhard, M.R.; Landen, B.E.; Muth, W.L.; Marler, P.G. Large-scale stereoselective enzymatic ketone reduction with in-situ product removal via polymeric adsorbent resins (1997), Enzyme Microb. Technol., 20, 494-499.
[Sit 1990] Sit, S.Y.; Parker, R.A.; Motoc, I.; Han, W.; Balasubramanian, N. Synthesis, biological profile, and quantitative structure-activity relationship of a series of novel 3-hydroxy-3-methylglutaryl coenzyme A reductase inhibitors (1990), J. Med. Chem., 33, 2982-2999.
[Blacklock 1993] Blacklock, T.J.; Sohar, P.; Butcher, J.W.; Lamanec, T.; Grabowski, E.J.J. An enantioselective synthesis of the topically-active carbonic anhydrase inhibitor MK-0507:5,6-dihydro-(s)-4-(ethylamino)-(s)-6-mehtyl-4H-thieno[2,3-beta]thiopyran-2-sulfonamide 7,7-dioxide hydrochloride (1993), J. Org. Chem., 58, 1672-1679.
[Inoue 2005] Inoue, K.; Makino, Y.; Itoh, N. Purification and characterization of a novel alcohol dehydrogenase from Leifsonia sp. strain S749: a promising biocatalyst for an asymmetric hydrogen transfer bioreduction (2005), Appl. Environ. Microbiol., 71, 3633-3641.
[Ammendola 1995] Ammendola, S.; Raucci, G.; Incani, O.; Mele, A.; Tramontano, A.; Wallace, A. Replacing the glutamate ligand in the structural zinc site of Sulfolobus solfataricus alcohol dehydrogenase with a cysteine decreases thermostability. (1995), Protein Eng., 8, 31-37.
[Pennacchio 2008] Pennacchio, A.; Pucci, B.; Secundo, F.; La Cara, F.; Rossi, M.; Raia, C.A. Purification and characterization of a novel recombinant highly enantioselective short-chain NAD(H)-dependent alcohol dehydrogenase from Thermus thermophilus (2008), Appl. Environ. Microbiol., 74, 3949-3958.
[Cao 2008] Cao, Y.; Liao, L.; Xu, X.W.; Oren, A.; Wang, C.; Zhu, X.F.; Wu, M. Characterization of alcohol dehydrogenase from the haloalkaliphilic archaeon Natronomonas pharaonis (2008), Extremophiles, 12, 471-476.
[Hoellrigl 2008] Hoellrigl, V.; Hollmann, F.; Kleeb, A.C.; Buehler, K.; Schmid, A. TADH, the thermostable alcohol dehydrogenase from Thermus sp. ATN1: a versatile new biocatalyst for organic synthesis (2008), Appl. Microbiol. Biotechnol., 81, 263-273.
[Palma-Gutierrez 2008] Palma-Gutierrez, H.; Rodriguez-Zavala, J.; Jasso-Chavez, R.; Moreno-Sanchez, R.; Saavedra, E. Gene cloning and biochemical characterization of an alcohol dehydrogenase from Euglena gracilis (2008), J. Eukaryot. Microbiol., 55, 554-561.
[Marino-Marmolejo 2009] Marino-Marmolejo, E.N.; De Leon-Rodriguez, A.; de la Rosa, A.P.; Santos, L. Heterologous expression and characterization of an alcohol dehydrogenase from the archeon Thermoplasma acidophilum (2009), Mol. Biotechnol., 42, 61-67.
[Pennacchio 2010a] Pennacchio, A.; Giordano, A.; Pucci, B.; Rossi, M.; Raia, C.A. Biochemical characterization of a recombinant short-chain NAD(H)-dependent dehydrogenase/reductase from Sulfolobus acidocaldarius (2010), Extremophiles, 14, 193-204.
[Suwannarangsee 2012] Suwannarangsee, S.; Kim, S.; Kim, O.C.; Oh, D.B.; Seo, J.W.; Kim, C.H.; Rhee, S.K.; Kang, H.A.; Chulalaksananukul, W.; Kwon, O. Characterization of alcohol dehydrogenase 3 of the thermotolerant methylotrophic yeast Hansenula polymorpha (2012), Appl. Microbiol. Biotechnol., 96, 697-709.
[Zhou 2013] Zhou, S.; Zhang, S.C.; Lai, D.Y.; Zhang, S.L.; Chen, Z.M. Biocatalytic characterization of a short-chain alcohol dehydrogenase with broad substrate specificity from thermophilic Carboxydothermus hydrogenoformans (2013), Biotechnol. Lett., 35, 359-365.
[Wang 2011] Wang, N.; Shi, H.; Yao, Q.; Zhou, Y.; Kang, L.; Chen, H.; Chen, K. Cloning, expression and characterization of alcohol dehydrogenases in the silkworm Bombyx mori (2011), Genet. Mol. Biol., 34, 240-243.
[Giersberg 2012] Giersberg, M.; Degelmann, A.; Bode, R.; Piontek, M.; Kunze, G. Production of a thermostable alcohol dehydrogenase from Rhodococcus ruber in three different yeast species using the Xplor2 transformation/expression platform (2012), J. Ind. Microbiol. Biotechnol., 39, 1385-1396.
[Timpson 2012] Timpson, L.M.; Liliensiek, A.K.; Alsafadi, D.; Cassidy, J.; Sharkeym M.A.; Liddell, S.; Allers, T.; Paradisi, F. A comparison of two novel alcohol dehydrogenase enzymes (ADH1 and ADH2) from the extreme halophile Haloferax volcanii (2012), Appl. Microbiol. Biotechnol., 97, 195-203.
[Alsafadi 2014] Alsafadi, D.; Paradisi, F. Covalent immobilization of alcohol dehydrogenase (ADH2) from Haloferax volcanii: how to maximize activity and optimize performance of halophilic enzymes (2014), Mol. Biotechnol., 56, 240-247.
[Blombach 2011] Blombach, B.; Riester, T.; Wieschalka, S.; Ziert, C.; Youn, J.; Wendisch, V.; Eikmanns, B. Corynebacterium glutamicum tailored for efficient isobutanol production (2011), Appl. Environ. Microbiol., 77, 3300-3310.
[Chung 2015] Chung, D.; Cha, M.; Snyder, E.; Elkins, J.; Guss, A.; Westpheling, J. Cellulosic ethanol production via consolidated bioprocessing at 75°C by engineered Caldicellulosiruptor bescii (2015), Biotechnol. Biofuels, 8, 163.
[Oh 2014] Oh, B.R.; Heo, S.Y.; Lee, S.M.; Hong, W.K.; Park, J.M.; Jung, Y.R.; Kim, D.H.; Sohn, J.H.; Seo, J.W.; Kim, C.H. Production of 2-butanol from crude glycerol by a genetically-engineered Klebsiella pneumoniae strain (2014), Biotechnol. Lett., 36, 57-62.
[Kannuchamy 2016] Kannuchamy, S.; Mukund, N.; Saleena, L.M. Genetic engineering of Clostridium thermocellum DSM1313 for enhanced ethanol production (2016), BMC Biotechnol., 16, 34.
[Kontani 2014] Kontani, A.; Masuda, M.; Matsumura, H.; Nakamura, N.; Yohda, M.; Ohno, H. A bioanode using thermostable alcohol dehydrogenase for an ethanol biofuel cell operating at high temperatures (2014), Electroanalysis, 26, 682-686.
[Kondo 2012] Kondo, T.; Tezuka, H.; Ishii, J.; Matsuda, F.; Ogino, C.; Kondo, A. Genetic engineering to enhance the Ehrlich pathway and alter carbon flux for increased isobutanol production from glucose by Saccharomyces cerevisiae (2012), J. Biotechnol., 159, 32-37.
[Akyol 2015] Akyol, I.; Ozcelik, F.G.; Karakas-Sen, A.; Ozkose, E.; Gezginc, Y.; Ekinci, M.S. Cloning and overexpression of the als, pflA, and adhB genes in Streptococcus thermophilus and their effects on metabolite formation (2015), Mol. Biotechnol., 57, 923-930.
[Xiao 2016] Xiao, S.; Xu, J.; Chen, X.; Li, X.; Zhang, Y.; Yuan, Z. 3-Methyl-1-butanol biosynthesis in an engineered Corynebacterium glutamicum (2016), Mol. Biotechnol., 58, 311-318.
[Biswas 2014] Biswas, R.; Prabhu, S.; Lynd, L.R.; Guss, A.M. Increase in ethanol yield via elimination of lactate production in an ethanol-tolerant mutant of Clostridium thermocellum (2014), PLoS ONE, 9, e86389.
[Basen 2014] Basen, M.; Schut, G.J.; Nguyen, D.M.; Lipscomb, G.L.; Benn, R.A.; Prybol, C.J.; Vaccaro, B.J.; Poole, F.L.; Kelly, R.M.; Adams, M.W. Single gene insertion drives bioalcohol production by a thermophilic archaeon (2014), Proc. Natl. Acad. Sci. USA, 111, 17618-17623.
[Chung 2014] Chung, D.; Cha, M.; Guss, A.M.; Westpheling, J. Direct conversion of plant biomass to ethanol by engineered Caldicellulosiruptor bescii (2014), Proc. Natl. Acad. Sci. USA, 111, 8931-8936.
[Pennacchio 2010b] Pennacchio, A.; Giordano, A.; Esposito, L.; Langella, E.; Rossi, M.; Raia, C.A. Insight into the stereospecificity of short-chain thermus thermophilus alcohol dehydrogenase showing pro-S hydride transfer and prelog enantioselectivity (2010), Protein Pept. Lett., 17, 437-443.
[Kaya 2013] Kaya, N.; Aktas Uygun, D.; Akgoel, S.; Denizli, A. Purification of alcohol dehydrogenase from Saccharomyces cerevisiae using magnetic dye-ligand affinity nanostructures (2013), Appl. Biochem. Biotechnol., 169, 2153-2164.
[Chi 2016] Chi, Y.C.; Lee, S.L.; Lai, C.L.; Lee, Y.P.; Lee, S.P.; Chiang, C.P.; Yin, S.J. Ethanol oxidation and the inhibition by drugs in human liver, stomach and small intestine: Quantitative assessment with numerical organ modeling of alcohol dehydrogenase isozymes (2016), Chem. Biol. Interact., 258, 134-141.
[Keller 2017] Keller, M.W.; Lipscomb, G.L.; Nguyen, D.M.; Crowley, A.T.; Schut, G.J.; Scott, I.; Kelly, R.M.; Adams, M.W. Ethanol production by the hyperthermophilic archaeon Pyrococcus furiosus by expression of bacterial bifunctional alcohol dehydrogenases (2017), Microb. Biotechnol., 10, 1535-1545.
[Zhu 2009] Zhu, D.; Hyatt, B.; Hua, L. Enzymatic hydrogen transfer reduction of alpha-chloro aromatic ketones catalyzed by a hyperthermophilic alcohol dehydrogenase (2009), J. Mol. Catal. B, 56, 272-276 .
[Zhu 2006] Zhu, D.; Malik, H.; Hua, L. Asymmetric ketone reduction by a hyperthermophilic alcohol dehydrogenase. The substrate specificity, enantioselectivity and tolerance of organic solvents (2006), Tetrahedron Asymmetry, 17, 3010-3014 .
[Aquino Neto 2011] Aquino Neto, S.; Forti, J.; Zucolotto, V.; Ciancaglini, P.; de Andrade, A. Development of nanostructured bioanodes containing dendrimers and dehydrogenases enzymes for application in ethanol biofuel cells (2011), Biosens. Bioelectron., 26, 2922-2926 .
[Patil 2017] Patil, Y.; Junghare, M.; Müller, N. Fermentation of glycerol by Anaerobium acetethylicum and its potential use in biofuel production (2017), Microb. Biotechnol., 10, 203-217 .
[Huang 2018] Huang, L.; Sayoga, G.; Hollmann, F.; Kara, S. Horse liver alcohol dehydrogenase-catalyzed oxidative lactamization of amino alcohols (2018), ACS Catal., 8, 8680-8684 .
[Haghighi 2020] Haghighi, O.; Moradi, M. In silico study of the structure and ligand interactions of alcohol dehydrogenase from cyanobacterium Synechocystis sp. PCC 6803 as a key enzyme for biofuel production (2020), Appl. Biochem. Biotechnol., 192, 1346-1367 .
[Guntupalli 2021] Guntupalli, S.R.; Li, Z.; Chang, L.; Plapp, B.V.; Subramanian, R. Cryo-electron microscopy structures of yeast alcohol dehydrogenase (2021), Biochemistry, 60, 663-677 .
[Dumont 2018] Dumont, S.; Bykova, N.V.; Khaou, A.; Besserour, Y.; Dorval, M.; Rivoal, J. Arabidopsis thaliana alcohol dehydrogenase is differently affected by several redox modifications (2018), PLoS ONE, 13, e0204530 .
[Shah 2018] Shah, S.; Agera, R.; Sharma, P.; Sunder, A.; Bajwa, H.; James, H.; Gaikaiwari, R.; Wangikar, P. Development of biotransformation process for asymmetric reduction with novel anti-Prelog NADH-dependent alcohol dehydrogenases (2018), Process Biochem., 70, 71-78 .
[Liu 2009] Liu, X.; Dong, Y.; Zhang, J.; Zhang, A.; Wang, L.; Feng, L. Two novel metal-independent long-chain alkyl alcohol dehydrogenases from Geobacillus thermodenitrificans NG80-2 (2009), Microbiology, 155, 2078-2085 .
[Pony 2020] Pony, P.; Rapisarda, C.; Terradot, L.; Marza, E.; Fronzes, R. Filamentation of the bacterial bi-functional alcohol/aldehyde dehydrogenase AdhE is essential for substrate channeling and enzymatic regulation (2020), Nat. Commun., 11, 1426 .